MNXR171048: polyneuridine aldehyde synthase

Reaction: reduced [NADPH--hemoprotein reductase] + (19E)-geissoschizine + O2 = oxidized [NADPH--hemoprotein reductase] + polyneuridine aldehyde + 2 H2O
Not balanced or not checked.
Compounds:
- reduced [NADPH--hemoprotein reductase] (MNXM1090405; rheaG:11964)
- (19E)-geissoschizine (MNXM733705; chebi:17037), C21H24N2O3, charge 0, SMILES C/C=C1/CN2CCC3=C(NC4=CC=CC=C43)[C@@H]2C[C@@H]1/C(=C/O)C(=O)OC
- O2 (MNXM735438; chebi:15379), O2, charge 0, SMILES O=O
- oxidized [NADPH--hemoprotein reductase] (MNXM1090406; rheaG:11965)
- polyneuridine aldehyde (MNXM1371564; chebi:16829), C21H22N2O3, charge 0, SMILES C/C=C1/CN2C3CC4=C(NC5=CC=CC=C54)[C@@H]2C[C@H]1[C@@]3(C=O)C(=O)OC
- H2O (WATER; mnx:WATER), H2O, charge 0, SMILES [H]O[H]
EC numbers: 1.14.19.81 (polyneuridine aldehyde synthase)

The same reaction in each source database:
- Rhea 58124: (19E)-geissoschizine + reduced [NADPH--hemoprotein reductase] + O2 = polyneuridine aldehyde + oxidized [NADPH--hemoprotein reductase] + 2 H2O + H(+)
